isoleucine metabolism (BRENDA pathway; reactions matched in BKMS-react)

1. (R)-2-Methylmalate = 2-methylmaleate + H2O
   enzyme: maleate hydratase (EC 4.2.1.31); (R)-2-methylmalate dehydratase (EC 4.2.1.35)
   note: natural substrates
   ids: KEGG R03896; MetaCyc R-2-METHYLMALATE-DEHYDRATASE-RXN; SABIO-RK 3641; BRENDA BR415
2. acetyl-CoA + pyruvate + H2O = CoA + (2R)-2-hydroxy-2-methylbutanedioate
   enzyme: 2-isopropylmalate synthase (EC 2.3.3.13) [Saccharomyces cerevisiae S288C LEU4, LEU9; Escherichia coli K-12 leuA; Arabidopsis thaliana IPMS1, IPMS2; Bacillus subtilis subsp. subtilis str. 168 leuA]; (R)-citramalate synthase (EC 2.3.3.21)
   note: natural substrates
   ids: KEGG R07399; MetaCyc RXN-7743; SABIO-RK 9043; BRENDA BR48833
3. ATP + propanoate + CoA = AMP + diphosphate + propanoyl-CoA
   enzyme: acetate-CoA ligase (EC 6.2.1.1) [Homo sapiens ACSS1, ACSS2, ACSS3, DIP2A; Mus musculus Acss1, Acss2, Acss3, Dip2a; Saccharomyces cerevisiae S288C ACS1, ACS2; Escherichia coli K-12 acs; Arabidopsis thaliana ACS, AAE7; Bacillus subtilis subsp. subtilis str. 168 acsA]; propionate-CoA ligase (EC 6.2.1.17) [Homo sapiens ACSS1, ACSS2, ACSM3, ACSS3; Mus musculus Acss1, Acss2, Acsm3, Acss3; Escherichia coli K-12 prpE]; medium-chain acyl-CoA ligase (EC 6.2.1.2) [Homo sapiens ACSM2A, ACSM2B, ACSF2, ACSL3, ACSL6, ACSM1, ACSM3, ACSM4, ACSM5, ACSM6; Mus musculus Acsf2, Acsl3, Acsl6, Acsm1, Acsm2, Acsm3, Acsm4, Acsm5; Arabidopsis thaliana AAE11, AAE7]; phenylacetate-CoA ligase (EC 6.2.1.30) [Escherichia coli K-12 paaK]; 3-hydroxypropionyl-CoA synthase (EC 6.2.1.36); 3-(methylthio)propionyl-CoA ligase (EC 6.2.1.44)
   note: two-step reaction (see R01354+R00926); natural substrates
   ids: KEGG R00925; MetaCyc PROPIONATE--COA-LIGASE-RXN; SABIO-RK 1245; BRENDA BR68
4. 2-oxobutyrate + CoA + oxidized ferredoxin = propanoyl-CoA + CO2 + reduced ferredoxin
   enzyme: pyruvate synthase (EC 1.2.7.1); 2-oxoacid oxidoreductase (ferredoxin) (EC 1.2.7.11); 3-methyl-2-oxobutanoate dehydrogenase (ferredoxin) (EC 1.2.7.7)
   note: natural substrates, generic, protein
   ids: KEGG R01199; MetaCyc 2-OXOBUTYRATE-SYNTHASE-RXN; BRENDA BS189350
5. L-isoleucine + 2-oxoglutarate = 3-methyl-2-oxopentanoate + L-glutamate
   enzyme: branched-chain-amino-acid transaminase (EC 2.6.1.42) [Homo sapiens BCAT1, BCAT2; Mus musculus Bcat1, Bcat2; Saccharomyces cerevisiae S288C BAT1, BAT2; Escherichia coli K-12 ilvE; Arabidopsis thaliana BCAT1, BCAT2, BCAT3, BCAT5, BCAT6; Bacillus subtilis subsp. subtilis str. 168 ilvE, ilvK]; 2-aminohexanoate transaminase (EC 2.6.1.67); (R)-amine:2-oxo acid transaminase (EC 2.6.1.B21)
   note: Also acts on L-leucine and L-valine.; natural substrates
   ids: KEGG R02199; MetaCyc BRANCHED-CHAINAMINOTRANSFERILEU-RXN; SABIO-RK 2171,9086; BRENDA BS356522,BS452227
6. ATP + L-isoleucine + tRNAIle = AMP + diphosphate + L-isoleucyl-tRNAIle
   enzyme: isoleucine-tRNA ligase (EC 6.1.1.5) [Homo sapiens IARS1, IARS2; Mus musculus Iars1, Iars2; Saccharomyces cerevisiae S288C ILS1, ISM1; Escherichia coli K-12 ileS; Arabidopsis thaliana At4g10320, OVA2; Bacillus subtilis subsp. subtilis str. 168 ileS]; valine-tRNA ligase (EC 6.1.1.9) [Homo sapiens VARS1, VARS2; Mus musculus Vars1, Vars2; Saccharomyces cerevisiae S288C VAS1; Escherichia coli K-12 valS; Arabidopsis thaliana TWN2, EMB2247; Bacillus subtilis subsp. subtilis str. 168 valS]
   note: natural substrates
   ids: KEGG R03656; SABIO-RK 413; BRENDA BR56
7. 3-methyloxaloacetate = 2-oxobutanoate + CO2
   enzyme: no enzyme assigned; oxaloacetate decarboxylase (EC 4.1.1.112) [Homo sapiens FAHD1; Mus musculus Fahd1; Saccharomyces cerevisiae S288C YER010C; Escherichia coli K-12 eda; Arabidopsis thaliana At3g02770, At5g16450, At5g56260; Bacillus subtilis subsp. subtilis str. 168 yisK]
   note: natural substrates
   ids: KEGG R00995; MetaCyc RXN-7746; BRENDA BS390752
8. 2-aceto-2-hydroxybutyrate + NADPH = 2,3-dihydroxy-3-methylvalerate + NADP+
   enzyme: ketol-acid reductoisomerase (NADP+) (EC 1.1.1.86) [Saccharomyces cerevisiae S288C ILV5; Escherichia coli K-12 ilvC; Arabidopsis thaliana At3g58610; Bacillus subtilis subsp. subtilis str. 168 ilvC]
   note: natural substrates
   ids: BRENDA BS383015
Gene names in square brackets are Swiss-Prot proteins with that EC number.